One subsystem of Curated model of A. baumannii ATCC 19606 (BioModels MODEL2406250008), a genome-scale metabolic model of Acinetobacter baumannii ATCC 19606 = CIP 70.34 = JCM 6841: 2 reactions and 4 genes.

1. L-Glutamine:tRNA(Gln) ligase (AMP-forming), EC 6.1.1.18
   ATP + L-Glutamine + tRNA(Gln) => AMP + Diphosphate + Glutaminyl-tRNA  (cytoplasm)
   Genes: PROKKA_02536

2. Glu-tRNA(Gln):L-glutamine amido-ligase(ADP-forming), EC 6.3.5.7
   Glutaminyl-tRNA + L-Glutamate + Orthophosphate + ADP <=> L-Glutamyl-tRNA(Gln) + L-Glutamine + ATP  (cytoplasm)
   Genes: PROKKA_01809 and PROKKA_01808 and PROKKA_01810

Subsystem: Aminoacyl-tRNA biosynthesis; rn01100 Metabolic pathways